Organism: Homo sapiens

Regulation collected from pathway and interaction resources:
- Signalling regulators without a cited paper, each activates [this gene product]: AMBRA1, DAPK1, HMGB1, ULK1, UVRAG, VMP1 [KEGG]
- Signalling regulators without a cited paper, each inhibits [this gene product]: HTT, ITPR1 [KEGG]
- Binding partners, no direction known: ATG14 [BioGRID, HINT, KEGG; PMID 28218432, 23954414]

Intercellular roles and location: intracellular

Target: BECN2
Identifier: A8MW95
Protein name: Beclin-2